Alanine aminotransferase 1 (Alanine aminotransferase 1, mitochondrial, ALAAT1, UniProt F4I7I0)

Organism: Arabidopsis thaliana
Cofactors: Pyridoxal 5'-phosphate
EC: 2.6.1.2, 2.6.1.-

Reactions catalysed
pyruvate + L-Glutamic acid => L-Alanine + 2-Oxoglutarate

Function
Major alanine aminotransferase in roots.